Automatic matches of the figure's words to Homo sapiens gene names (unchecked): BCL2, APAF1, BID

Caption: Two major intracellular pathways cause apoptosis. (A) Binding of FasL to CD95 (Fas receptor) leads to recruitment and activation of procaspase 8, which subsequently activates caspase 3. Activated caspase 3 is responsible for induction of several events that lead to apoptosis. A second apoptotic pathway is initiated by leakage of cytochrome C from the mitochondria, which together with caspase 9 and APAF1 forms the apoptosome that can activate caspase 3. The integrity of the mitochondrial membrane is regulated by proteins of the Bcl-2 family, Bax and Bak being proapoptotic, Bcl-2 and Bcl-xl antiapoptotic. (B) Apoptosis resistance in ulcerative colitis results from overexpression of FLIP, leading to impairment of the caspase mediated pathway of apoptosis. The mitochondrial pathway is intact. (C) In contrast, in Crohn’s disease, Fas induced apoptosis is normal but the mitochondrial pathway is affected by an imbalance of pro- and antiapoptotic Bcl-2 family members. As a consequence, activation induced apoptosis of T cells is impaired.
Paper: T cell apoptosis and inflammatory bowel disease. M P Peppelenbosch, et al. Gut. 2004 Nov;53(11):1556-1558. PMC1774279, F1
Pathway figure: Two major intracellular pathways cause apoptosis
